RHEA:42732: 16S rRNA (guanine(527)-N(7))-methyltransferase (part 2 of 2)

Enzyme classification: EC 2.1.1.170, 16S rRNA (guanine(527)-N(7))-methyltransferase
Equation: guanosine(527) in 16S rRNA + S-adenosyl-L-methionine = N(7)-methylguanosine(527) in 16S rRNA + S-adenosyl-L-homocysteine
Participants:
- guanosine(527) in 16S rRNA: GENERIC:10209; reactive part GMP residue (CHEBI:74269, position 527)
- S-adenosyl-L-methionine [S-adenosyl-L-methionine zwitterion]: CHEBI:59789; formula C15H23N6O5S, charge 1; SMILES C[S+](CC[C@H]([NH3+])C(=O)[O-])C[C@H]1O[C@@H](n2cnc3c(N)ncnc32)[C@H](O)[C@@H]1O
- N(7)-methylguanosine(527) in 16S rRNA: GENERIC:10210; reactive part N(7)-methylguanosine 5'-phosphate residue (CHEBI:74480, position 527)
- S-adenosyl-L-homocysteine [S-adenosyl-L-homocysteine zwitterion]: CHEBI:57856; formula C14H20N6O5S, charge 0; SMILES Nc1ncnc2c1ncn2[C@@H]1O[C@H](CSCC[C@H]([NH3+])C(=O)[O-])[C@@H](O)[C@H]1O
Reaction SMILES (left to right): *O[C@H]1[C@@H](O)[C@H](N2C=NC3=C2N=C(N)NC3=O)O[C@@H]1COP(*)(=O)[O-].C[S+](CC[C@H]([NH3+])C(=O)[O-])C[C@H]1O[C@@H](N2C=NC3=C2N=CN=C3N)[C@H](O)[C@@H]1O>>*O[C@H]1[C@@H](O)[C@H](N2C=[N+](C)C3=C2N=C(N)NC3=O)O[C@@H]1COP(*)(=O)[O-].NC1=NC=NC2=C1N=CN2[C@@H]1O[C@H](CSCC[C@H]([NH3+])C(=O)[O-])[C@@H](O)[C@H]1O
Status: approved, chemically balanced.
Cross-references: EcoCyc RXN-11578; MetaCyc RXN-11578
Specific form of: a guanosine in RNA + S-adenosyl-L-methionine = an N(7)-methylguanosine in RNA + S-adenosyl-L-homocysteine (RHEA:60164)

- Marinomonas sp. (strain MWYL1): rsmG, Ribosomal RNA small subunit methyltransferase G (A6W3T8; by sequence model)
- Mesorhizobium japonicum (strain LMG 29417 / CECT 9101 / MAFF 303099) (Mesorhizobium loti (strain MAFF 303099)): rsmG, Ribosomal RNA small subunit methyltransferase G (Q98DZ2; by sequence model)
- Methylibium petroleiphilum (strain ATCC BAA-1232 / LMG 22953 / PM1): rsmG, Ribosomal RNA small subunit methyltransferase G (A2SMF0; by sequence model)
- Methylobacillus flagellatus (strain ATCC 51484 / DSM 6875 / VKM B-1610 / KT): rsmG, Ribosomal RNA small subunit methyltransferase G (Q1GXM0; by sequence model)
- Methylobacterium nodulans (strain LMG 21967 / CNCM I-2342 / ORS 2060): rsmG, Ribosomal RNA small subunit methyltransferase G (B8IHZ7; by sequence model)
- Methylobacterium radiotolerans (strain ATCC 27329 / DSM 1819 / JCM 2831 / NBRC 15690 / NCIMB 10815 / 0-1): rsmG, Ribosomal RNA small subunit methyltransferase G (B1M187; by sequence model)
- Methylobacterium sp. (strain 4-46): rsmG, Ribosomal RNA small subunit methyltransferase G (B0UJI7; by sequence model)
- Methylococcus capsulatus (strain ATCC 33009 / NCIMB 11132 / Bath): rsmG, Ribosomal RNA small subunit methyltransferase G (Q60CS4; by sequence model)
- Methylorubrum extorquens (strain CM4 / NCIMB 13688) (Methylobacterium extorquens): rsmG, Ribosomal RNA small subunit methyltransferase G (B7KV55; by sequence model)
- Methylorubrum extorquens (strain PA1) (Methylobacterium extorquens): rsmG, Ribosomal RNA small subunit methyltransferase G (A9W327; by sequence model)
- Methylorubrum populi (strain ATCC BAA-705 / NCIMB 13946 / BJ001) (Methylobacterium populi): rsmG, Ribosomal RNA small subunit methyltransferase G (B1ZGG1; by sequence model)
- Myxococcus xanthus (strain DK1622): rsmG, Ribosomal RNA small subunit methyltransferase G (Q1CVH7; by sequence model)
- Neisseria gonorrhoeae (strain ATCC 700825 / FA 1090): rsmG, Ribosomal RNA small subunit methyltransferase G (Q5F5X7; by sequence model)
- Neisseria gonorrhoeae (strain NCCP11945): rsmG, Ribosomal RNA small subunit methyltransferase G (B4RR25; by sequence model)
- Neisseria meningitidis serogroup A / serotype 4A (strain DSM 15465 / Z2491): rsmG, Ribosomal RNA small subunit methyltransferase G (Q9JX38; by sequence model)
- Neisseria meningitidis serogroup B (strain ATCC BAA-335 / MC58): rsmG, Ribosomal RNA small subunit methyltransferase G (Q9K1G3; by sequence model)
- Neisseria meningitidis serogroup C (strain 053442): rsmG, Ribosomal RNA small subunit methyltransferase G (A9M3R8; by sequence model)
- Neisseria meningitidis serogroup C / serotype 2a (strain ATCC 700532 / DSM 15464 / FAM18): rsmG, Ribosomal RNA small subunit methyltransferase G (A1KRM2; by sequence model)
- Nitratidesulfovibrio vulgaris (strain ATCC 29579 / DSM 644 / CCUG 34227 / NCIMB 8303 / VKM B-1760 / Hildenborough) (Desulfovibrio vulgaris): rsmG, Ribosomal RNA small subunit methyltransferase G (Q72CN3; by sequence model)
- Nitratidesulfovibrio vulgaris (strain DP4) (Desulfovibrio vulgaris): rsmG, Ribosomal RNA small subunit methyltransferase G (A1VEG3; by sequence model)
- Nitratiruptor sp. (strain SB155-2): rsmG, Ribosomal RNA small subunit methyltransferase G (A6Q1W3; by sequence model)
- Nitrobacter hamburgensis (strain DSM 10229 / NCIMB 13809 / X14): rsmG, Ribosomal RNA small subunit methyltransferase G (Q1QRZ2; by sequence model)
- Nitrobacter winogradskyi (strain ATCC 25391 / DSM 10237 / CIP 104748 / NCIMB 11846 / Nb-255): rsmG, Ribosomal RNA small subunit methyltransferase G (Q3SWH7; by sequence model)
- Nitrosococcus oceani (strain ATCC 19707 / BCRC 17464 / JCM 30415 / NCIMB 11848 / C-107): rsmG, Ribosomal RNA small subunit methyltransferase G (Q3J6M1; by sequence model)
- Nitrosomonas europaea (strain ATCC 19718 / CIP 103999 / KCTC 2705 / NBRC 14298): rsmG, Ribosomal RNA small subunit methyltransferase G (Q82S79; by sequence model)
- Nitrosomonas eutropha (strain DSM 101675 / C91 / Nm57): rsmG, Ribosomal RNA small subunit methyltransferase G (Q0ADD7; by sequence model)
- Nitrosospira multiformis (strain ATCC 25196 / NCIMB 11849 / C 71): rsmG, Ribosomal RNA small subunit methyltransferase G (Q2Y5B5; by sequence model)
- Novosphingobium aromaticivorans (strain ATCC 700278 / DSM 12444 / CCUG 56034 / CIP 105152 / NBRC 16084 / F199): rsmG, Ribosomal RNA small subunit methyltransferase G (Q2GC39; by sequence model)
- Oleidesulfovibrio alaskensis (strain ATCC BAA-1058 / DSM 17464 / G20) (Desulfovibrio alaskensis): rsmG, Ribosomal RNA small subunit methyltransferase G (Q30Z06; by sequence model)
- Orientia tsutsugamushi (strain Boryong) (Rickettsia tsutsugamushi): rsmG, Ribosomal RNA small subunit methyltransferase G (A5CDU7; by sequence model)
- Orientia tsutsugamushi (strain Ikeda) (Rickettsia tsutsugamushi): rsmG, Ribosomal RNA small subunit methyltransferase G (B3CQX7; by sequence model)
- Paraburkholderia xenovorans (strain LB400): rsmG, Ribosomal RNA small subunit methyltransferase G (Q13SP1; by sequence model)
- Paracidovorax citrulli (strain AAC00-1) (Acidovorax citrulli): rsmG, Ribosomal RNA small subunit methyltransferase G (A1TI79; by sequence model)
- Paracoccus denitrificans (strain Pd 1222): rsmG, Ribosomal RNA small subunit methyltransferase G (A1AXX8; by sequence model)
- Paramagnetospirillum magneticum (strain ATCC 700264 / AMB-1) (Magnetospirillum magneticum): rsmG, Ribosomal RNA small subunit methyltransferase G (Q2WBG8; by sequence model)
- Parvibaculum lavamentivorans (strain DS-1 / DSM 13023 / NCIMB 13966): rsmG, Ribosomal RNA small subunit methyltransferase G (A7HSL2; by sequence model)
- Pasteurella multocida (strain Pm70): rsmG, Ribosomal RNA small subunit methyltransferase G (P57946; by sequence model)
- Pectobacterium atrosepticum (strain SCRI 1043 / ATCC BAA-672) (Erwinia carotovora subsp. atroseptica): rsmG, Ribosomal RNA small subunit methyltransferase G (Q6CYI7; by sequence model)
- Pectobacterium carotovorum subsp. carotovorum (strain PC1): rsmG, Ribosomal RNA small subunit methyltransferase G (C6DJG4; by sequence model)
- Pelagibacter ubique (strain HTCC1062): rsmG, Ribosomal RNA small subunit methyltransferase G (Q4FNR5; by sequence model)
- Pelobacter propionicus (strain DSM 2379 / NBRC 103807 / OttBd1): rsmG, Ribosomal RNA small subunit methyltransferase G (A1AV41; by sequence model)
- Photobacterium profundum (strain SS9): rsmG, Ribosomal RNA small subunit methyltransferase G (Q6LLF8; by sequence model)
- Photorhabdus laumondii subsp. laumondii (strain DSM 15139 / CIP 105565 / TT01) (Photorhabdus luminescens subsp. laumondii): rsmG, Ribosomal RNA small subunit methyltransferase G (Q7NA87; by sequence model)
- Polaromonas naphthalenivorans (strain CJ2): rsmG, Ribosomal RNA small subunit methyltransferase G (A1VIB2; by sequence model)
- Polaromonas sp. (strain JS666 / ATCC BAA-500): rsmG, Ribosomal RNA small subunit methyltransferase G (Q12HF1; by sequence model)
- Polynucleobacter asymbioticus (strain DSM 18221 / CIP 109841 / QLW-P1DMWA-1) (Polynucleobacter necessarius subsp. asymbioticus): rsmG, Ribosomal RNA small subunit methyltransferase G (A4SUS4; by sequence model)
- Pseudoalteromonas atlantica (strain T6c / ATCC BAA-1087): rsmG, Ribosomal RNA small subunit methyltransferase G (Q15MT4; by sequence model)
- Pseudoalteromonas translucida (strain TAC 125): rsmG, Ribosomal RNA small subunit methyltransferase G (Q3IK40; by sequence model)
- Pseudomonas aeruginosa (strain ATCC 15692 / DSM 22644 / CIP 104116 / JCM 14847 / LMG 12228 / 1C / PRS 101 / PAO1): rsmG, Ribosomal RNA small subunit methyltransferase G (Q9HT10; by sequence model)
- Pseudomonas aeruginosa (strain LESB58): rsmG, Ribosomal RNA small subunit methyltransferase G (B7V7A1; by sequence model)
- Pseudomonas aeruginosa (strain UCBPP-PA14): rsmG, Ribosomal RNA small subunit methyltransferase G (Q02DE4; by sequence model)
- Pseudomonas entomophila (strain DSM 28517 / CCUG 61470 / CECT 7985 / L48): rsmG, Ribosomal RNA small subunit methyltransferase G (Q1I2H7; by sequence model)
- Pseudomonas fluorescens (strain ATCC BAA-477 / NRRL B-23932 / Pf-5): rsmG, Ribosomal RNA small subunit methyltransferase G (Q4K3A0; by sequence model)
- Pseudomonas fluorescens (strain Pf0-1): rsmG, Ribosomal RNA small subunit methyltransferase G (Q3K431; by sequence model)
- Pseudomonas paraeruginosa (strain DSM 24068 / PA7) (Pseudomonas aeruginosa (strain PA7)): rsmG, Ribosomal RNA small subunit methyltransferase G (A6VF42; by sequence model)
- Pseudomonas putida (Arthrobacter siderocapsulatus): rsmG, Ribosomal RNA small subunit methyltransferase G (P0A125; by sequence model)
- Pseudomonas putida (strain ATCC 47054 / DSM 6125 / CFBP 8728 / NCIMB 11950 / KT2440): rsmG, Ribosomal RNA small subunit methyltransferase G (P0A124; by sequence model)
- Pseudomonas putida (strain ATCC 700007 / DSM 6899 / JCM 31910 / BCRC 17059 / LMG 24140 / F1): rsmG, Ribosomal RNA small subunit methyltransferase G (A5WBB3; by sequence model)
- Pseudomonas putida (strain GB-1): rsmG, Ribosomal RNA small subunit methyltransferase G (B0KRB8; by sequence model)
- Pseudomonas putida (strain W619): rsmG, Ribosomal RNA small subunit methyltransferase G (B1JFV1; by sequence model)
- Pseudomonas savastanoi pv. phaseolicola (strain 1448A / Race 6) (Pseudomonas syringae pv. phaseolicola (strain 1448A / Race 6)): rsmG, Ribosomal RNA small subunit methyltransferase G (Q48BF5; by sequence model)
- Pseudomonas syringae pv. syringae (strain B728a): rsmG, Ribosomal RNA small subunit methyltransferase G (Q4ZL14; by sequence model)
- Pseudomonas syringae pv. tomato (strain ATCC BAA-871 / DC3000): rsmG, Ribosomal RNA small subunit methyltransferase G (Q87TS4; by sequence model)
- Psychrobacter arcticus (strain DSM 17307 / VKM B-2377 / 273-4): rsmG, Ribosomal RNA small subunit methyltransferase G (Q4FS37; by sequence model)
- Psychrobacter cryohalolentis (strain ATCC BAA-1226 / DSM 17306 / VKM B-2378 / K5): rsmG, Ribosomal RNA small subunit methyltransferase G (Q1QBW5; by sequence model)
- Psychrobacter sp. (strain PRwf-1): rsmG, Ribosomal RNA small subunit methyltransferase G (A5WFA2; by sequence model)
- Psychromonas ingrahamii (strain DSM 17664 / CCUG 51855 / 37): rsmG, Ribosomal RNA small subunit methyltransferase G (A1T0Z9; by sequence model)
- Ralstonia nicotianae (strain ATCC BAA-1114 / GMI1000) (Ralstonia solanacearum): rsmG, Ribosomal RNA small subunit methyltransferase G (Q8XU66; by sequence model)
- Rhizobium etli (strain ATCC 51251 / DSM 11541 / JCM 21823 / NBRC 15573 / CFN 42): rsmG, Ribosomal RNA small subunit methyltransferase G (Q2K2S2; by sequence model)
- Rhizobium etli (strain CIAT 652): rsmG, Ribosomal RNA small subunit methyltransferase G (B3PS51; by sequence model)
- Rhizobium johnstonii (strain DSM 114642 / LMG 32736 / 3841) (Rhizobium leguminosarum bv. viciae): rsmG, Ribosomal RNA small subunit methyltransferase G (Q1MA20; by sequence model)
- Rhizobium leguminosarum bv. trifolii (strain WSM2304): rsmG, Ribosomal RNA small subunit methyltransferase G (B5ZV45; by sequence model)
- Rhizobium meliloti (strain 1021) (Ensifer meliloti) (Sinorhizobium meliloti): rsmG, Ribosomal RNA small subunit methyltransferase G (Q92KW3; by sequence model)
- Rhizobium rhizogenes (strain K84 / ATCC BAA-868) (Agrobacterium radiobacter): rsmG, Ribosomal RNA small subunit methyltransferase G (B9JEW2; by sequence model)
- Rhizorhabdus wittichii (strain DSM 6014 / CCUG 31198 / JCM 15750 / NBRC 105917 / EY 4224 / RW1) (Sphingomonas wittichii): rsmG, Ribosomal RNA small subunit methyltransferase G (A5VA84; by sequence model)
- Rhodopseudomonas palustris (strain ATCC BAA-98 / CGA009): rsmG, Ribosomal RNA small subunit methyltransferase G (Q6ND16; by sequence model)
- Rhodopseudomonas palustris (strain BisA53): rsmG, Ribosomal RNA small subunit methyltransferase G (Q07UP0; by sequence model)
- Rhodopseudomonas palustris (strain BisB18): rsmG, Ribosomal RNA small subunit methyltransferase G (Q21CM2; by sequence model)
- Rhodopseudomonas palustris (strain BisB5): rsmG, Ribosomal RNA small subunit methyltransferase G (Q13E20; by sequence model)
- Rhodopseudomonas palustris (strain HaA2): rsmG, Ribosomal RNA small subunit methyltransferase G (Q2J359; by sequence model)
- Rhodopseudomonas palustris (strain TIE-1): rsmG, Ribosomal RNA small subunit methyltransferase G (B3Q8A6; by sequence model)
- Rhodospirillum centenum (strain ATCC 51521 / SW): rsmG, Ribosomal RNA small subunit methyltransferase G (B6IV59; by sequence model)
- Rhodospirillum rubrum (strain ATCC 11170 / ATH 1.1.1 / DSM 467 / LMG 4362 / NCIMB 8255 / S1): rsmG, Ribosomal RNA small subunit methyltransferase G (Q2RN75; by sequence model)
- Rickettsia africae (strain ESF-5): rsmG, Ribosomal RNA small subunit methyltransferase G (C3PM95; by sequence model)
- Rickettsia akari (strain Hartford): rsmG, Ribosomal RNA small subunit methyltransferase G (A8GM00; by sequence model)
- Rickettsia bellii (strain OSU 85-389): rsmG, Ribosomal RNA small subunit methyltransferase G (A8GUR2; by sequence model)
- Rickettsia bellii (strain RML369-C): rsmG, Ribosomal RNA small subunit methyltransferase G (Q1RGT2; by sequence model)
- Rickettsia conorii (strain ATCC VR-613 / Malish 7): rsmG, Ribosomal RNA small subunit methyltransferase G (Q92JI2; by sequence model)
- Rickettsia felis (strain ATCC VR-1525 / URRWXCal2) (Rickettsia azadi): rsmG, Ribosomal RNA small subunit methyltransferase G (Q4UN89; by sequence model)
- Rickettsia massiliae (strain Mtu5): rsmG, Ribosomal RNA small subunit methyltransferase G (A8F0G4; by sequence model)
- Rickettsia prowazekii (strain Madrid E): rsmG, Ribosomal RNA small subunit methyltransferase G (Q9ZE89; by sequence model)
- Rickettsia rickettsii (strain Iowa): rsmG, Ribosomal RNA small subunit methyltransferase G (B0BW04; by sequence model)
- Rickettsia rickettsii (strain Sheila Smith): rsmG, Ribosomal RNA small subunit methyltransferase G (A8GQL8; by sequence model)
- Rickettsia typhi (strain ATCC VR-144 / Wilmington): rsmG, Ribosomal RNA small subunit methyltransferase G (Q68XT1; by sequence model)
- Roseobacter denitrificans (strain ATCC 33942 / OCh 114) (Erythrobacter sp. (strain OCh 114)) (Roseobacter denitrificans): rsmG, Ribosomal RNA small subunit methyltransferase G (Q16CZ7; by sequence model)
- Ruegeria pomeroyi (strain ATCC 700808 / DSM 15171 / DSS-3) (Silicibacter pomeroyi): rsmG, Ribosomal RNA small subunit methyltransferase G (Q5LWF2; by sequence model)
- Ruegeria sp. (strain TM1040) (Silicibacter sp.): rsmG, Ribosomal RNA small subunit methyltransferase G (Q1GCL8; by sequence model)
- Ruthia magnifica subsp. Calyptogena magnifica: rsmG, Ribosomal RNA small subunit methyltransferase G (A1AVB2; by sequence model)
- Saccharophagus degradans (strain 2-40 / ATCC 43961 / DSM 17024): rsmG, Ribosomal RNA small subunit methyltransferase G (Q21DG3; by sequence model)
- Salmonella agona (strain SL483): rsmG, Ribosomal RNA small subunit methyltransferase G (B5EZ06; by sequence model)
- Salmonella arizonae (strain ATCC BAA-731 / CDC346-86 / RSK2980): rsmG, Ribosomal RNA small subunit methyltransferase G (A9MJR0; by sequence model)
- Salmonella choleraesuis (strain SC-B67): rsmG, Ribosomal RNA small subunit methyltransferase G (Q57HX0; by sequence model)
- Salmonella dublin (strain CT_02021853): rsmG, Ribosomal RNA small subunit methyltransferase G (B5FN43; by sequence model)
- Salmonella heidelberg (strain SL476): rsmG, Ribosomal RNA small subunit methyltransferase G (B4TAY2; by sequence model)
- Salmonella newport (strain SL254): rsmG, Ribosomal RNA small subunit methyltransferase G (B4SYE1; by sequence model)
- Salmonella paratyphi A (strain AKU_12601): rsmG, Ribosomal RNA small subunit methyltransferase G (B5BIP4; by sequence model)
- Salmonella paratyphi A (strain ATCC 9150 / SARB42): rsmG, Ribosomal RNA small subunit methyltransferase G (Q5PJX2; by sequence model)
- Salmonella paratyphi B (strain ATCC BAA-1250 / SPB7): rsmG, Ribosomal RNA small subunit methyltransferase G (A9MXB7; by sequence model)
- Salmonella schwarzengrund (strain CVM19633): rsmG, Ribosomal RNA small subunit methyltransferase G (B4TN41; by sequence model)
- Salmonella typhi: rsmG, Ribosomal RNA small subunit methyltransferase G (P64238; by sequence model)
- Salmonella typhimurium (strain LT2 / SGSC1412 / ATCC 700720): rsmG, Ribosomal RNA small subunit methyltransferase G (P64237; by sequence model)
- Serratia proteamaculans (strain 568): rsmG, Ribosomal RNA small subunit methyltransferase G (A8GLL1; by sequence model)
- Shewanella amazonensis (strain ATCC BAA-1098 / SB2B): rsmG, Ribosomal RNA small subunit methyltransferase G (A1SBV0; by sequence model)
- Shewanella baltica (strain OS155 / ATCC BAA-1091): rsmG, Ribosomal RNA small subunit methyltransferase G (A3DAS4; by sequence model)
- Shewanella baltica (strain OS185): rsmG, Ribosomal RNA small subunit methyltransferase G (A6WUK0; by sequence model)
- Shewanella baltica (strain OS195): rsmG, Ribosomal RNA small subunit methyltransferase G (A9KX16; by sequence model)
- Shewanella baltica (strain OS223): rsmG, Ribosomal RNA small subunit methyltransferase G (B8EDW0; by sequence model)
- Shewanella denitrificans (strain OS217 / ATCC BAA-1090 / DSM 15013): rsmG, Ribosomal RNA small subunit methyltransferase G (Q12HP1; by sequence model)
- Shewanella frigidimarina (strain NCIMB 400): rsmG, Ribosomal RNA small subunit methyltransferase G (Q07VT4; by sequence model)
- Shewanella halifaxensis (strain HAW-EB4): rsmG, Ribosomal RNA small subunit methyltransferase G (B0TQG4; by sequence model)
- Shewanella loihica (strain ATCC BAA-1088 / PV-4): rsmG, Ribosomal RNA small subunit methyltransferase G (A3QJS0; by sequence model)
- Shewanella oneidensis (strain ATCC 700550 / JCM 31522 / CIP 106686 / LMG 19005 / NCIMB 14063 / MR-1): rsmG, Ribosomal RNA small subunit methyltransferase G (Q8E8B0; by sequence model)
- Shewanella pealeana (strain ATCC 700345 / ANG-SQ1): rsmG, Ribosomal RNA small subunit methyltransferase G (A8HAH3; by sequence model)
- Shewanella piezotolerans (strain WP3 / JCM 13877): rsmG, Ribosomal RNA small subunit methyltransferase G (B8CVV5; by sequence model)
- Shewanella putrefaciens (strain CN-32 / ATCC BAA-453): rsmG, Ribosomal RNA small subunit methyltransferase G (A4YCI8; by sequence model)
- Shewanella sediminis (strain HAW-EB3): rsmG, Ribosomal RNA small subunit methyltransferase G (A8G1X5; by sequence model)
- Shewanella sp. (strain ANA-3): rsmG, Ribosomal RNA small subunit methyltransferase G (A0KR27; by sequence model)
- Shewanella sp. (strain MR-4): rsmG, Ribosomal RNA small subunit methyltransferase G (Q0HD69; by sequence model)
- Shewanella sp. (strain MR-7): rsmG, Ribosomal RNA small subunit methyltransferase G (Q0HPF1; by sequence model)
- Shewanella sp. (strain W3-18-1): rsmG, Ribosomal RNA small subunit methyltransferase G (A1RQC0; by sequence model)
- Shewanella woodyi (strain ATCC 51908 / MS32): rsmG, Ribosomal RNA small subunit methyltransferase G (B1KQ44; by sequence model)
- Shigella boydii serotype 18 (strain CDC 3083-94 / BS512): rsmG, Ribosomal RNA small subunit methyltransferase G (B2TUN5; by sequence model)
- Shigella boydii serotype 4 (strain Sb227): rsmG, Ribosomal RNA small subunit methyltransferase G (Q31UN9; by sequence model)
- Shigella dysenteriae serotype 1 (strain Sd197): rsmG, Ribosomal RNA small subunit methyltransferase G (Q329S9; by sequence model)
- Shigella flexneri: rsmG, Ribosomal RNA small subunit methyltransferase G (Q83PJ7; by sequence model)
- Shigella flexneri serotype 5b (strain 8401): rsmG, Ribosomal RNA small subunit methyltransferase G (Q0SYT6; by sequence model)
- Shigella sonnei (strain Ss046): rsmG, Ribosomal RNA small subunit methyltransferase G (Q3YVP4; by sequence model)
- Sinorhizobium fredii (strain NBRC 101917 / NGR234): rsmG, Ribosomal RNA small subunit methyltransferase G (C3MB65; by sequence model)
- Sinorhizobium medicae (strain WSM419) (Ensifer medicae): rsmG, Ribosomal RNA small subunit methyltransferase G (A6UEE7; by sequence model)
- Sodalis glossinidius (strain morsitans): rsmG, Ribosomal RNA small subunit methyltransferase G (Q2NQ94; by sequence model)
- Sorangium cellulosum (strain So ce56) (Polyangium cellulosum (strain So ce56)): rsmG, Ribosomal RNA small subunit methyltransferase G (A9GCQ1; by sequence model)
- Sphingopyxis alaskensis (strain DSM 13593 / LMG 18877 / RB2256) (Sphingomonas alaskensis): rsmG, Ribosomal RNA small subunit methyltransferase G (Q1GP62; by sequence model)
- Stenotrophomonas maltophilia (strain K279a): rsmG, Ribosomal RNA small subunit methyltransferase G (B2FNF9; by sequence model)
- Stenotrophomonas maltophilia (strain R551-3): rsmG, Ribosomal RNA small subunit methyltransferase G (B4SNP6; by sequence model)
- Stutzerimonas stutzeri (strain A1501) (Pseudomonas stutzeri): rsmG, Ribosomal RNA small subunit methyltransferase G (A4VS72; by sequence model)
- Sulfurimonas denitrificans (strain ATCC 33889 / DSM 1251) (Thiomicrospira denitrificans (strain ATCC 33889 / DSM 1251)): rsmG, Ribosomal RNA small subunit methyltransferase G (Q30TL7; by sequence model)
- Sulfurovum sp. (strain NBC37-1): rsmG, Ribosomal RNA small subunit methyltransferase G (A6QC07; by sequence model)
- Syntrophobacter fumaroxidans (strain DSM 10017 / MPOB): rsmG2, Ribosomal RNA small subunit methyltransferase G 2 (A0LHE3); rsmG1, Ribosomal RNA small subunit methyltransferase G 1 (A0LLH7; by sequence model)
- Syntrophotalea carbinolica (strain DSM 2380 / NBRC 103641 / GraBd1) (Pelobacter carbinolicus): rsmG, Ribosomal RNA small subunit methyltransferase G (Q39ZT2; by sequence model)
- Syntrophus aciditrophicus (strain SB): rsmG, Ribosomal RNA small subunit methyltransferase G (Q2LY85; by sequence model)
- Thermus thermophilus (strain ATCC 27634 / DSM 579 / HB8): rsmG, Ribosomal RNA small subunit methyltransferase G (Q9LCY2; by sequence model)
- Thiobacillus denitrificans (strain ATCC 25259 / T1): rsmG, Ribosomal RNA small subunit methyltransferase G (Q3SF56; by sequence model)
- Verminephrobacter eiseniae (strain EF01-2): rsmG, Ribosomal RNA small subunit methyltransferase G (A1WGT3; by sequence model)
- Vibrio atlanticus (strain LGP32) (Vibrio splendidus (strain Mel32)): rsmG, Ribosomal RNA small subunit methyltransferase G (B7VN06; by sequence model)
- Vibrio campbellii (strain ATCC BAA-1116): rsmG, Ribosomal RNA small subunit methyltransferase G (A7N0X5; by sequence model)
- Vibrio cholerae serotype O1 (strain ATCC 39315 / El Tor Inaba N16961): rsmG, Ribosomal RNA small subunit methyltransferase G (Q9KNG5; by sequence model)
- Vibrio cholerae serotype O1 (strain ATCC 39541 / Classical Ogawa 395 / O395): rsmG, Ribosomal RNA small subunit methyltransferase G (A5F469; by sequence model)
- Vibrio cholerae serotype O1 (strain M66-2): rsmG, Ribosomal RNA small subunit methyltransferase G (C3LSJ9; by sequence model)
- Vibrio parahaemolyticus serotype O3:K6 (strain RIMD 2210633): rsmG, Ribosomal RNA small subunit methyltransferase G (Q87K99; by sequence model)
- Vibrio vulnificus (strain CMCP6): rsmG, Ribosomal RNA small subunit methyltransferase G (Q8DDH8; by sequence model)
- Vibrio vulnificus (strain YJ016): rsmG, Ribosomal RNA small subunit methyltransferase G (Q7MGH0; by sequence model)
- Wolinella succinogenes (strain ATCC 29543 / DSM 1740 / CCUG 13145 / JCM 31913 / LMG 7466 / NCTC 11488 / FDC 602W) (Vibrio succinogenes): rsmG, Ribosomal RNA small subunit methyltransferase G (Q7M9J8; by sequence model)
- Xanthomonas campestris pv. campestris (strain 8004): rsmG, Ribosomal RNA small subunit methyltransferase G (Q4UP54; by sequence model)
- Xanthomonas campestris pv. campestris (strain ATCC 33913 / DSM 3586 / NCPPB 528 / LMG 568 / P 25): rsmG, Ribosomal RNA small subunit methyltransferase G (Q8P3N0; by sequence model)
- Xanthomonas campestris pv. campestris (strain B100): rsmG, Ribosomal RNA small subunit methyltransferase G (B0RYS0; by sequence model)
- Xanthomonas citri pv. citri (strain 306): rsmG, Ribosomal RNA small subunit methyltransferase G (Q8PF23; by sequence model)
- Xanthomonas euvesicatoria pv. vesicatoria (strain 85-10) (Xanthomonas campestris pv. vesicatoria): rsmG, Ribosomal RNA small subunit methyltransferase G (Q3BML8; by sequence model)
- Xanthomonas oryzae pv. oryzae (strain KACC10331 / KXO85): rsmG, Ribosomal RNA small subunit methyltransferase G (Q5GU13; by sequence model)
- Xanthomonas oryzae pv. oryzae (strain MAFF 311018): rsmG, Ribosomal RNA small subunit methyltransferase G (Q2NXD0; by sequence model)
- Xanthomonas oryzae pv. oryzae (strain PXO99A): rsmG, Ribosomal RNA small subunit methyltransferase G (B2SU21; by sequence model)
- Xylella fastidiosa (strain 9a5c): rsmG, Ribosomal RNA small subunit methyltransferase G (Q9PC50; by sequence model)
- Xylella fastidiosa (strain M23): rsmG, Ribosomal RNA small subunit methyltransferase G (B2I4Q1; by sequence model)
- Xylella fastidiosa (strain Temecula1 / ATCC 700964): rsmG, Ribosomal RNA small subunit methyltransferase G (Q87D24; by sequence model)
- Yersinia enterocolitica serotype O:8 / biotype 1B (strain NCTC 13174 / 8081): rsmG, Ribosomal RNA small subunit methyltransferase G (A1JTD7; by sequence model)
- Yersinia pestis: rsmG, Ribosomal RNA small subunit methyltransferase G (Q8Z9R9; by sequence model)
- Yersinia pestis (strain Pestoides F): rsmG, Ribosomal RNA small subunit methyltransferase G (A4TSI5; by sequence model)
- Yersinia pestis bv. Antiqua (strain Angola): rsmG, Ribosomal RNA small subunit methyltransferase G (A9R5U7; by sequence model)
- Yersinia pestis bv. Antiqua (strain Antiqua): rsmG, Ribosomal RNA small subunit methyltransferase G (Q1C087; by sequence model)
- Yersinia pestis bv. Antiqua (strain Nepal516): rsmG, Ribosomal RNA small subunit methyltransferase G (Q1CCG7; by sequence model)
- Yersinia pseudotuberculosis serotype I (strain IP32953): rsmG, Ribosomal RNA small subunit methyltransferase G (Q663Q0; by sequence model)
- Yersinia pseudotuberculosis serotype IB (strain PB1/+): rsmG, Ribosomal RNA small subunit methyltransferase G (B2K7J3; by sequence model)
- Yersinia pseudotuberculosis serotype O:1b (strain IP 31758): rsmG, Ribosomal RNA small subunit methyltransferase G (A7FPE8; by sequence model)
- Yersinia pseudotuberculosis serotype O:3 (strain YPIII): rsmG, Ribosomal RNA small subunit methyltransferase G (B1JR33; by sequence model)
- Zymomonas mobilis subsp. mobilis (strain ATCC 31821 / ZM4 / CP4): rsmG, Ribosomal RNA small subunit methyltransferase G (Q5NL06; by sequence model)

Literature: PMID:12001236, PMID:17238915
